Causal activity model. Organism: Mus musculus.

1. activity of Selenon [PMID 28106121]
   occurs in: endoplasmic reticulum [PMID 28106121]
   is causally upstream of or within L-ascorbic acid metabolic process [PMID 28106121]

2. activity of Ero1a [PMID 28106121]
   occurs in: endoplasmic reticulum [PMID 28106121]
   is causally upstream of or within L-ascorbic acid metabolic process [PMID 28106121]

3. activity of Selenon [PMID 28106121]
   is causally upstream of or within skeletal muscle tissue development [PMID 28106121]

4. activity of Ero1a [PMID 28106121]
   is causally upstream of or within skeletal muscle tissue development [PMID 28106121]

5. activity of Selenon [PMID 28106121]
   is causally upstream of or within transforming growth factor beta receptor signaling pathway [PMID 28106121]

6. activity of Ero1a [PMID 28106121]
   is causally upstream of or within transforming growth factor beta receptor signaling pathway [PMID 28106121]

7. activity of Selenon [PMID 28106121]
   is causally upstream of or within collagen fibril organization [PMID 28106121]

8. activity of Ero1a [PMID 28106121]
   is causally upstream of or within collagen fibril organization [PMID 28106121]

9. activity of Selenon [PMID 28106121]
   is causally upstream of or within L-ascorbic acid transmembrane transport [PMID 28106121]

Gene products: Ero1a, Selenon

Model: Selenon, EcoR1a mouse PMID:28106121